Organism: Saccharomyces cerevisiae S288C
EC: 2.3.1.4

Reactions catalysed
Glucosamine 6-phosphate + Acetyl-CoA => Coenzyme A + Hydrogen Ion + N-Acetyl-D-Glucosamine 6-Phosphate

Enzyme or complex: glucosamine-phosphate N-acetyltransferase (GNA1, UniProt P43577)